Schematic diagram depicting the role of Hoxa2 in proliferation and osteogenic differentiation of the palatal mesenchyme
Hoxa2 Inhibits Bone Morphogenetic Protein Signaling during Osteogenic Differentiation of the Palatal Mesenchyme. Paul P. R. Iyyanar, et al. Front Physiol. 2017;8:929. PMC5694536, F7

Schematic diagram depicting the role of Hoxa2 in proliferation and osteogenic differentiation of the palatal mesenchyme. (A) Hoxa2 inhibits canonical BMP signaling in the developing palate, which in turn restricts the expression domain of osteogenic markers such as Runx2, AlpI, and Sp7. (B) In wild-type, Hoxa2 expression peaks during early palatogenesis to control cell proliferation and to maintain mesenchymal cells in an undifferentiated stage by regulating BMP signaling pathway. (C) Loss of Hoxa2 leads to upregulation of BMP signaling resulting in increased osteoprogenitor cell proliferation and osteogenic differentiation, possibly accounting for the failure in the elevation of palatal shelves resulting in manifestation of cleft palate.

Text mining of the figure suggests these Homo sapiens genes: HOXA2, SP7, AIP, RUNX2
Text mining of the figure suggests these Mus musculus genes: Hoxa, Hoxa2, Sp7, alp, Aip, Runx2
